Based on Network Pharmacology to Explore the Potential Bioactive Compounds and Mechanisms of Zuojin Pill for the Treatment of Ulcerative Colitis
Based on Network Pharmacology to Explore the Potential Bioactive Compounds and Mechanisms of Zuojin Pill for the Treatment of Ulcerative Colitis. Ying Wei, et al. Evid Based Complement Alternat Med. 2021;2021:7567025. PMC8416371, F8

PI3K-Akt signaling pathway (KEGG). Red nodes represent the targets regulated by ZJP in UC.

Automatic matches of the figure's words to Homo sapiens gene names (unchecked): TAL1, C1S, RAN, CHAT, BAD, INA, CA1
Automatic matches of the figure's words to Mus musculus gene names (unchecked): Tal1, tp, Caf, Tag, Ng, Ran, Chat, Pat, Bad, tor, Ina, ap
